Gene list: ATIAS_PATHOGEN_NETWORK_CLUSTER_11
Species: Arabidopsis thaliana
Database: PlantGSEA
Description: Enriched GO terms:structural constituent of ribosome; cytosolic part from  Atias et al. BMC Syst Biol. 2009; 3: 86
Collection: other

Genes (11):
- AT4G16720 (Ribosomal protein L23/L15e family protein)
- AT4G20150 (excitatory amino acid transporter)
- AT2G32060 (Ribosomal protein L7Ae/L30e/S12e/Gadd45 family protein)
- AT5G61170 (Ribosomal protein S19e family protein)
- AT1G67430 (Ribosomal protein L22p/L17e family protein)
- AT2G21580 (Ribosomal protein S25 family protein)
- AT3G09500 (Ribosomal L29 family protein)
- AT1G72020 (TonB-dependent heme receptor A)
- ATL5 (AtL5)
- AT3G22230 (Ribosomal L27e protein family)
- AT3G47370 (Ribosomal protein S10p/S20e family protein)
